Possible Homo sapiens genes, matched automatically to the figure's text: NFKBIA, RELA, SYT1, GORASP1, WNK1, CD40, ARHGEF7, ASCC1, H3P40, PSMA1, PSMA2, PSMA3, PSMA4, PSMA5, PSMA6, PSMA7, PSMA8, PSMB1, PSMB10, PSMB2, PSMB3, PSMB4, PSMB5, PSMB6, PSMB7, PSMB8, PSMB9, PSMC1, PSMC2, PSMC3, PSMC4, PSMC5, PSMC6, PSMD1, PSMD10, PSMD11, PSMD12, PSMD13, PSMD14, PSMD2, PSMD3, PSMD4, PSMD5, PSMD6, PSMD7, PSMD8, PSMD9, PSME1, PSME2, PSME3, PSMF1, SEM1, USP5, CHUK, TG, IFIT3, TNFRSF1A, ARHGEF5, SQSTM1, STIP1, H3P7, HIF1A, SETD2, ARNT, PIK3R1, PIK3R2, CBFA2T2, PPP1R13B, PPP1R12C

Caption: TG2 expression results in constitutive activation of NF-κB via noncanonical pathway. Acute inflammation is a tightly regulated physiological process in which NF-κB is transiently activated as a result of IKK-complex mediated phosphorylation and degradation of the inhibitory protein IκBα. As IκBα is one of the downstream targets of NF-κB, its expression results in feedback inhibition of NF-κB, which limits the inflammatory response (A). In contrast, chronic inflammation is associated with constitutive activation of NF-κB owing to aberrant expression of TG2 (B). TG2 binds to IκBα resulting in its rapid degradation via a nonproteasomal pathway. Alternatively, TG2-mediated covalent crosslinking of IκBα may promote proteasomal degradation of IκBα polymers (broken arrows). TG2-activated NF-κB regulates the expression of multiple target genes that play roles in cell survival, invasion, and drug resistance. One of the TG2/NF-κB target genes is HIF-1α, a transcription factor known to promote an aggressive phenotype in cancer cells.
Paper: Transglutaminase Regulation of Cell Function. Richard L. Eckert, et al. Physiol Rev. 2014 Apr;94(2):383-417. PMC4044299, F6
Pathway figure: TG2 expression results in constitutive activation of NFKB via noncanonical pathway
